MNXR166668: reaction in the MetaNetX namespace

Reaction: AH2 + all-trans-neurosporene = A + all-trans-zeta-carotene
Not balanced or not checked.
Compounds:
- AH2 (MNXM1105763; chebi:17499), H4*, charge 0, SMILES [H][*]([H])([H])[H]
- all-trans-neurosporene (MNXM1370532; chebi:16833), C40H58, charge 0, SMILES CC(C)=CCC/C(C)=C/C=C/C(C)=C/C=C/C(C)=C/C=C/C=C(C)/C=C/C=C(\C)CC/C=C(\C)CCC=C(C)C
- A (MNXM35; chebi:13193), H4*, charge 0, SMILES [H][*]([H])([H])[H]
- all-trans-zeta-carotene (MNXM726184; chebi:28068), C40H60, charge 0, SMILES CC(C)=CCC/C(C)=C/CC/C(C)=C/C=C/C(C)=C/C=C/C=C(C)/C=C/C=C(\C)CC/C=C(\C)CCC=C(C)C

The same reaction in each source database:
- Rhea 30611: all-trans-zeta-carotene + A = all-trans-neurosporene + AH2
